Ferroptosis
Homo sapiens pathway, WikiPathways WP4313
Classified as: mitochondrial disease pathway; neurodegenerative disease; cell death pathway; ferroptosis pathway; unsaturated fatty acid biosynthetic pathway; epilepsy

Ferroptosis is a type of programmed cell death which is distinct from apoptosis and necrosis, since cell death occurs due to failure of the glutathione-dependent antioxidant defenses in regulating iron. Reactive oxygen species (ROS) are produced from accumulated iron and lipid peroxidation (regulated by GrX4 and 15-LO). 
Ferroptosis is important in several physiological and pathological processes, including cancer cell death, mitochondrial dysfunction induced epilepsy and neurodegenerative disease. Ferroptosis can be induced to treat multiple forms of cancer by inhibiting tumor growth, although the exact mechanism is unknown. Ferroptosis has also been linked to neurodegenerative disease, possibly through increased inflammation caused by release of lipid metabolites.
Description adapted from KEGG and Wikipedia.

Interactions (the order is not curated; it follows the arrows of the diagram):
1. (Sorafenib, Erastin, glutamate, Sulfasalazine) inhibits SLC3A2:SLC7A11 complex
2. glutamate -- glutamate (catalysed by SLC3A2:SLC7A11 complex)
3. Glutamine -- Glutamine
4. Glutamine leads to glutamate
5. glutamate leads to GSH
6. GSH is converted to GSSG (catalysed by GPX4; PMID 30042655)
7. Fe³⁺ leads to Fe²⁺ (catalysed by PRNP)
8. Fe²⁺ -- Fe²⁺ (catalysed by (SLC39A8, SLC39A14))
9. Fe²⁺ -- Fe²⁺
10. Fe²⁺ leads to Fe³⁺ (catalysed by (PCBP1, PCBP2))
11. Fe²⁺ -- Fe²⁺ [mitochondria]
12. Fe²⁺ leads to Fenton reaction (dashed line)
13. Fe²⁺ -- Fe²⁺ (catalysed by SLC40A1)
14. Fe²⁺ leads to Fe³⁺ (catalysed by CP)
15. Fe³⁺ binds TF:TFRC complex
16. TF:TFRC complex leads to Fe³⁺:TF:TFRC complex (dashed line)
17. cystine -- cystine (catalysed by SLC3A2:SLC7A11 complex)
18. cystine is converted to cysteine (Cys) (catalysed by TXNRD1; PMID 30042655)
19. cysteine (Cys) is converted to gamma-L-Glutamyl -L-cysteine (catalysed by (GCLC, GCLM); PMID 30042655)
20. gamma-L-Glutamyl -L-cysteine leads to GSH (catalysed by GSS; PMID 30042655)
21. Endosome leads to Endosome (dashed line)
22. heme leads to Fe²⁺ (catalysed by HMOX1)
23. PCBP2 binds Fe²⁺
24. Methionine leads to cysteine (Cys)
25. CISD1 is converted to Fe²⁺
26. CTH catalyses Transsulfuration Pathway
27. CBS catalyses Transsulfuration Pathway
28. PHKG2 inhibits Fe²⁺
29. HSPB1 leads to Fe²⁺
30. BACH1 (GRIK1-AS2) inhibits (GCLC, GCLM)
31. BACH1 (GRIK1-AS2) inhibits HMOX1
32. BACH1 (GRIK1-AS2) inhibits FTH1
33. IREB2 inhibits Fe²⁺
34. Fe³⁺ [endosome] is converted to Fe²⁺ [endosome] (catalysed by STEAP3)
35. Fe²⁺ [endosome] -- Fe²⁺ (catalysed by SLC11A2 [endosome])
36. Fe²⁺ [endosome] -- Fe²⁺ (catalysed by (SLC39A8, SLC39A14))
37. (FTH1, Fe³⁺, FTL) leads to (NCOA4, FTH1, Fe³⁺, FTL) (catalysed by (MAP1LC3B, MAP1LC3C, ATG5, MAP1LC3A, ATG7))
38. (NCOA4, FTH1, Fe³⁺, FTL) leads to Ferritin degradation Released iron (dashed line)
39. Ferritin degradation Released iron leads to Fenton reaction (dashed line)
40. EPI-743 inhibits 15-LO (ALOX15) (this step inhibits Ferroptosis; PMID 30921410)
41. 15-LO (ALOX15) leads to [Eicosanoid Metabolism via Lipo Oxygenases (LOX)]
42. Acetyl-CoA leads to HMG-CoA
43. HMG-CoA leads to (R)-Mevalonate (catalysed by HMGCR)
44. (R)-Mevalonate leads to IPP (dashed line)
45. (R)-Mevalonate leads to CoQ10 (dashed line)
46. (R)-Mevalonate leads to squalene (catalysed by FDFT1; dashed line)
47. IPP leads to GPX4 (also taking part, side not shown in the drawing: Se; dashed line)
48. CoQ10 inhibits ROS (hydrogen peroxide, hydroxyl radical)
49. ROS (hydrogen peroxide, hydroxyl radical) leads to Ferroptosis (dashed line)
50. squalene inhibits ROS (hydrogen peroxide, hydroxyl radical)
51. PUFA is converted to PUFA-OOH (catalysed by 15-LO (ALOX15); PMID 30110365)
52. PUFA-OOH -- PE-AA-O-OH/ PE-AdA-O-OH
53. PUFA-OOH is converted to PUFA-OH (catalysed by GPX4; PMID 30110365)
54. PE-AA-O-OH/ PE-AdA-O-OH is converted to PE-AA-OH/ PE-AdA-OH (catalysed by GPX4; PMID 30042655)
55. PE-AA-O-OH/ PE-AdA-O-OH leads to Fenton reaction (dashed line)
56. PE-AA-O-OH/ PE-AdA-O-OH leads to ROS (hydrogen peroxide, hydroxyl radical)
57. PUFA-OH -- PE-AA-OH/ PE-AdA-OH
58. RSL3 inhibits GPX4 (PMID 30042655)
59. Erastin leads to Fe²⁺ (dashed line)
60. Erastin leads to (VDAC2, VDAC3) (dashed line)
61. Erastin leads to CYBB [mitochondria] (dashed line)
62. (VDAC2, VDAC3) leads to ROS (hydrogen peroxide, hydroxyl radical) (dashed line)
63. CYBB [mitochondria] leads to ROS (hydrogen peroxide, hydroxyl radical) (dashed line)
64. FIN56 inhibits GPX4
65. FIN56 stimulates FDFT1
66. AIFM2 [mitochondria] stimulates COQ2
67. COQ2 stimulates CoQ10
68. Vitamin E inhibits ALOX15
69. TP53 -> (SAT1, SAT2) (transcription/translation)
70. (SAT1, SAT2) leads to ALOX15 (dashed line)
71. (NOX1, NOX2 (CYBB), DPP4, NOX4) stimulates ROS (hydrogen peroxide, hydroxyl radical)
72. GCH1 stimulates BH4
73. BH4 inhibits Ferroptosis
74. AIFM2 stimulates (CHMP5, CHMP6)
75. (CHMP5, CHMP6) stimulates ESCRT-III
76. ESCRT-III inhibits Ferroptosis
77. Arachidonate leads to Arachidonyl-CoA (catalysed by (ACSL1, ACSL3, ACSL4, ACSL6, ACSL5))
78. Arachidonyl-CoA leads to PE-AA/ PE-AdA (also taking part, side not shown in the drawing: LysoPE; catalysed by LPCAT3)
79. PE-AA/ PE-AdA leads to PE-AA-O-OH/ PE-AdA-O-OH (catalysed by ALOX15, POR)
80. CoA leads to Arachidonyl-CoA (catalysed by (ACSL1, ACSL3, ACSL4, ACSL6, ACSL5))
81. (AKR1C1, AKR1C3, AKR1C2) inhibits Ferroptosis

Also drawn, without a connecting line: SLC1A5:SLC38A1 complex

Genes and proteins (64): CHMP5, COQ2, PCBP1, FDFT1, AKR1C1, ACSL1, PHKG2, STEAP3, AIFM2, POR, VDAC2, PRNP, CHMP6, TF, TXNRD1, NOX1, ALOX15, MAP1LC3B, AKR1C3, GCLC, CYBB, SLC3A2, FTMT, IREB2, CISD1, MAP1LC3C, GCH1, SLC39A8, HSPB1, HMGCR, ATG5, HMOX1, PCBP2, CTH, DPP4, CBS, GRIK1-AS2, FTH1, TFRC, NOX4, GPX4, SLC39A14, SLC40A1, SLC7A11, GCLM, GSS, SAT1, SAT2, TP53, LPCAT3, ACSL3, ACSL4, ACSL6, ACSL5, CP, FTL, NCOA4, MAP1LC3A, ATG7, SLC11A2, VDAC3, SLC1A5, SLC38A1, AKR1C2

Metabolites: PE-AA/ PE-AdA (CHEBI:79110), Sorafenib (CHEBI:50924), GSH (CHEBI:16856), Arachidonate (CHEBI:15843), CoA (CHEBI:15346), Vitamin E (CHEBI:18145), heme (CHEBI:30413), FIN56 (CHEBI:176419), Methionine (CHEBI:16643), RSL3 (PubChem-compound 1750826), Erastin (PubChem-compound 11214940), PE-AA-OH/ PE-AdA-OH (PubChem-compound 52929784), Fe³⁺ (CHEBI:29034), Arachidonyl-CoA (CHEBI:15514), hydrogen peroxide (CHEBI:16240), HMG-CoA (CHEBI:15467), BH4 (CHEBI:15372), Se (CHEBI:27568), squalene (CHEBI:15440), LysoPE (CHEBI:75036), Fe²⁺ (CHEBI:29033), CoQ10 (CHEBI:46245), hydroxyl radical (CHEBI:29191), (R)-Mevalonate (CHEBI:17710), Acetyl-CoA (CHEBI:15351), glutamate (CHEBI:14321), Glutamine (CHEBI:18050), EPI-743 (Wikidata Q27265220), PUFA (LIPID MAPS LMFA0103), IPP (CHEBI:128769), gamma-L-Glutamyl -L-cysteine (CHEBI:17515), Sulfasalazine (CHEBI:9334), cystine (CHEBI:35492), cysteine (Cys) (CHEBI:17561), GSSG (CHEBI:17858), PE-AA-O-OH/ PE-AdA-O-OH (PubChem-compound 124222235), PUFA-OOH (LIPID MAPS LMFA0306), PUFA-OH (LIPID MAPS LMFA0105)

Linked pathways: Terpenoid backbone biosynthesis; Eicosanoid Metabolism via Lipo Oxygenases (LOX)
Diagram labels: (Non-TF bound iron); System Xc-; Iron storage; Mitochondria; Autolysome
Notes on components:
- 15-LO (ALOX15): aka 15-lipoxygenase (EC 1.13.11.33); ALOX15
- EPI-743: aka vatiquinone (α-tocotrienol quinone)
- PUFA: aka Poly Unsaturated Fatty Acid
- PUFA-OOH: aka Poly Unsaturated Fatty Acid
- PUFA-OH: aka Poly Unsaturated Fatty Acid
Literature for components:
- COQ2: PMID 33043019
- GSH: PMID 30042655
- FDFT1: PMID 33268902
- Vitamin E: PMID 30042655
- FIN56: PMID 33268902
- PHKG2: PMID 30925886
- AIFM2: PMID 33043019
- RSL3: PMID 30042655
- POR: PMID 33043019
- PE-AA-OH/ PE-AdA-OH: PMID 30042655
- ESCRT-III: PMID 33043019
- TXNRD1: PMID 33495651
- 15-LO (ALOX15): PMID 30110365
- BH4: PMID 33268902
- squalene: PMID 31101865
- IREB2: PMID 32256352
- CISD1: PMID 30925886
- GCH1: PMID 33268902
- HSPB1: PMID 32256352
- HMGCR: PMID 33268902
- glutamate: PMID 32015325
- Glutamine: PMID 32015325
- EPI-743: PMID 30921410
- CTH: PMID 33268902
- PUFA: PMID 30110365
- gamma-L-Glutamyl -L-cysteine: PMID 30042655
- CBS: PMID 33268902
- BACH1 (GRIK1-AS2): PMID 31740582
- FIN56: PMID 32760721
- GPX4: PMID 30042655
- cysteine (Cys): PMID 30042655
- cystine: PMID 30042655
- GSSG: PMID 30042655
- PE-AA-O-OH/ PE-AdA-O-OH: PMID 30042655
- PUFA-OH: PMID 30110365
References:
- Jiang X et al. (2021) Ferroptosis: mechanisms, biology and role in disease. Nat Rev Mol Cell Biol. PMID 33495651
- Li J et al. (2020) Ferroptosis: past, present and future. Cell Death Dis. PMID 32015325
- Mou Y et al. (2019) Ferroptosis, a new form of cell death: opportunities and challenges in cancer. J Hematol Oncol. PMID 30925886
- Friedmann Angeli JP et al. . PMID 31101865
- Kahn-Kirby AH et al. (2019) Targeting ferroptosis: A novel therapeutic strategy for the treatment of mitochondrial disease-related epilepsy. PLoS One. PMID 30921410
- Han C et al. (2020) Ferroptosis and Its Potential Role in Human Diseases. Front Pharmacol. PMID 32256352
- Nishizawa H et al. (2020) Ferroptosis is controlled by the coordinated transcriptional regulation of glutathione and labile iron metabolism by the transcription factor BACH1. J Biol Chem. PMID 31740582
- Tang D et al. (2021) Ferroptosis: molecular mechanisms and health implications. Cell Res. PMID 33268902
- Abdalkader M et al. (2018) Targeting Nrf2 to Suppress Ferroptosis and Mitochondrial Dysfunction in Neurodegeneration. Front Neurosci. PMID 30042655
- Hinman A et al. . PMID 30110365
- Shen L et al. (2020) Ferroptosis in Acute Central Nervous System Injuries: The Future Direction? Front Cell Dev Biol. PMID 32760721
- Ferroptosis - Homo sapiens (human) https://www.kegg.jp/dbget-bin/www_bget?pathway+hsa04216. KEGG Pathway hsa04216
- Kuang F et al. (2020) Oxidative Damage and Antioxidant Defense in Ferroptosis. Front Cell Dev Biol. PMID 33043019